S-(1,2-dichlorovinyl)cysteine (part 4 of 20)
Homo sapiens, Comparative Toxicogenomics Database, MeSH C039961

- [S-(1,2-dichlorovinyl)cysteine affects the susceptibility to Lipopolysaccharides] which results in increased expression of CD83 mRNA (PMID 35811015)
- [S-(1,2-dichlorovinyl)cysteine co-treated with Lipopolysaccharides] results in increased expression of CD83 mRNA (PMID 35811015)
- [S-(1,2-dichlorovinyl)cysteine affects the susceptibility to Lipopolysaccharides] which results in increased expression of CD86 mRNA (PMID 35811015)
- [S-(1,2-dichlorovinyl)cysteine affects the susceptibility to Lipopolysaccharides] which results in increased expression of CDC20B mRNA (PMID 35811015)
- [S-(1,2-dichlorovinyl)cysteine co-treated with Lipopolysaccharides] results in increased expression of CDC20B mRNA (PMID 35811015)
- [S-(1,2-dichlorovinyl)cysteine co-treated with Lipopolysaccharides] results in decreased expression of CDC20P1 mRNA (PMID 35811015)
- [S-(1,2-dichlorovinyl)cysteine affects the susceptibility to Lipopolysaccharides] which results in increased expression of CDC42EP4 mRNA (PMID 35811015)
- S-(1,2-dichlorovinyl)cysteine inhibits the reaction [Lipopolysaccharides results in increased expression of CDC42EP5 mRNA] (PMID 35811015)
- [S-(1,2-dichlorovinyl)cysteine co-treated with Lipopolysaccharides] results in decreased expression of CDCA7 mRNA (PMID 35811015)
- [S-(1,2-dichlorovinyl)cysteine affects the susceptibility to Lipopolysaccharides] which results in increased expression of CDCP1 mRNA (PMID 35811015)
- [S-(1,2-dichlorovinyl)cysteine co-treated with Lipopolysaccharides] results in increased expression of CDH12 mRNA (PMID 35811015)
- S-(1,2-dichlorovinyl)cysteine inhibits the reaction [Lipopolysaccharides results in increased expression of CDH16 mRNA] (PMID 35811015)
- [S-(1,2-dichlorovinyl)cysteine affects the susceptibility to Lipopolysaccharides] which results in increased expression of CDH2 mRNA (PMID 35811015)
- [S-(1,2-dichlorovinyl)cysteine co-treated with Lipopolysaccharides] results in decreased expression of CDH22 mRNA (PMID 35811015)
- S-(1,2-dichlorovinyl)cysteine inhibits the reaction [Lipopolysaccharides results in decreased expression of CDH26 mRNA] (PMID 35811015)
- [S-(1,2-dichlorovinyl)cysteine affects the susceptibility to Lipopolysaccharides] which results in increased expression of CDH3 mRNA (PMID 35811015)
- [S-(1,2-dichlorovinyl)cysteine affects the susceptibility to Lipopolysaccharides] which results in increased expression of CDH8 mRNA (PMID 35811015)
- [S-(1,2-dichlorovinyl)cysteine affects the susceptibility to Lipopolysaccharides] which results in increased expression of CDHR3 mRNA (PMID 35811015)
- [S-(1,2-dichlorovinyl)cysteine affects the susceptibility to Lipopolysaccharides] which results in increased expression of CDK15 mRNA (PMID 35811015)
- [S-(1,2-dichlorovinyl)cysteine affects the susceptibility to Lipopolysaccharides] which results in increased expression of CDK2AP2P2 mRNA (PMID 35811015)
- [S-(1,2-dichlorovinyl)cysteine affects the susceptibility to Lipopolysaccharides] which results in increased expression of CDK5RAP2 mRNA (PMID 35811015)
- [S-(1,2-dichlorovinyl)cysteine affects the susceptibility to Lipopolysaccharides] which results in increased expression of CDKN3 mRNA (PMID 35811015)
- [S-(1,2-dichlorovinyl)cysteine affects the susceptibility to Lipopolysaccharides] which results in increased expression of CDNF mRNA (PMID 35811015)
- [S-(1,2-dichlorovinyl)cysteine affects the susceptibility to Lipopolysaccharides] which results in increased expression of CDR2L mRNA (PMID 35811015)
- [S-(1,2-dichlorovinyl)cysteine co-treated with Lipopolysaccharides] results in decreased expression of CDR2L mRNA (PMID 35811015)
- [S-(1,2-dichlorovinyl)cysteine affects the susceptibility to Lipopolysaccharides] which results in increased expression of CDRT1 mRNA (PMID 35811015)
- [S-(1,2-dichlorovinyl)cysteine co-treated with Lipopolysaccharides] results in increased expression of CDRT1 mRNA (PMID 35811015)
- [S-(1,2-dichlorovinyl)cysteine affects the susceptibility to Lipopolysaccharides] which results in increased expression of CDS1 mRNA (PMID 35811015)
- [S-(1,2-dichlorovinyl)cysteine co-treated with Lipopolysaccharides] results in decreased expression of CDS1 mRNA (PMID 35811015)
- [S-(1,2-dichlorovinyl)cysteine affects the susceptibility to Lipopolysaccharides] which results in increased expression of CEACAM21 mRNA (PMID 35811015)
- [S-(1,2-dichlorovinyl)cysteine co-treated with Lipopolysaccharides] results in decreased expression of CEACAM4 mRNA (PMID 35811015)
- [S-(1,2-dichlorovinyl)cysteine co-treated with Lipopolysaccharides] results in decreased expression of CEACAM6 mRNA (PMID 35811015)
- [S-(1,2-dichlorovinyl)cysteine affects the susceptibility to Lipopolysaccharides] which results in increased expression of CEBPA mRNA (PMID 35811015)
- [S-(1,2-dichlorovinyl)cysteine affects the susceptibility to Lipopolysaccharides] which results in increased expression of CEBPA-DT mRNA (PMID 35811015)
- [S-(1,2-dichlorovinyl)cysteine co-treated with Lipopolysaccharides] results in decreased expression of CEBPA-DT mRNA (PMID 35811015)
- [S-(1,2-dichlorovinyl)cysteine affects the susceptibility to Lipopolysaccharides] which results in increased expression of CEBPE mRNA (PMID 35811015)
- [S-(1,2-dichlorovinyl)cysteine co-treated with Lipopolysaccharides] results in decreased expression of CELF2-DT mRNA (PMID 35811015)
- [S-(1,2-dichlorovinyl)cysteine affects the susceptibility to Lipopolysaccharides] which results in increased expression of CEMIP mRNA (PMID 35811015)
- [S-(1,2-dichlorovinyl)cysteine co-treated with Lipopolysaccharides] results in decreased expression of CEMIP mRNA (PMID 35811015)
- [S-(1,2-dichlorovinyl)cysteine affects the susceptibility to Lipopolysaccharides] which results in increased expression of CEP250 mRNA (PMID 35811015)
- [S-(1,2-dichlorovinyl)cysteine affects the susceptibility to Lipopolysaccharides] which results in increased expression of CERNA1 mRNA (PMID 35811015)
- [S-(1,2-dichlorovinyl)cysteine affects the susceptibility to Lipopolysaccharides] which results in increased expression of CFAP210 mRNA (PMID 35811015)
- [S-(1,2-dichlorovinyl)cysteine co-treated with Lipopolysaccharides] results in increased expression of CFAP210 mRNA (PMID 35811015)
- [S-(1,2-dichlorovinyl)cysteine affects the susceptibility to Lipopolysaccharides] which results in increased expression of CFAP43 mRNA (PMID 35811015)
- [S-(1,2-dichlorovinyl)cysteine co-treated with Lipopolysaccharides] results in increased expression of CFAP43 mRNA (PMID 35811015)
- [S-(1,2-dichlorovinyl)cysteine affects the susceptibility to Lipopolysaccharides] which results in increased expression of CFAP46 mRNA (PMID 35811015)
- [S-(1,2-dichlorovinyl)cysteine co-treated with Lipopolysaccharides] results in increased expression of CFAP46 mRNA (PMID 35811015)
- [S-(1,2-dichlorovinyl)cysteine co-treated with Lipopolysaccharides] results in increased expression of CFAP47 mRNA (PMID 35811015)
- [S-(1,2-dichlorovinyl)cysteine affects the susceptibility to Lipopolysaccharides] which results in increased expression of CFAP52 mRNA (PMID 35811015)
- [S-(1,2-dichlorovinyl)cysteine co-treated with Lipopolysaccharides] results in increased expression of CFAP52 mRNA (PMID 35811015)
- [S-(1,2-dichlorovinyl)cysteine affects the susceptibility to Lipopolysaccharides] which results in increased expression of CFAP53 mRNA (PMID 35811015)
- [S-(1,2-dichlorovinyl)cysteine co-treated with Lipopolysaccharides] results in increased expression of CFAP70 mRNA (PMID 35811015)
- [S-(1,2-dichlorovinyl)cysteine affects the susceptibility to Lipopolysaccharides] which results in increased expression of CFAP92 mRNA (PMID 35811015)
- [S-(1,2-dichlorovinyl)cysteine co-treated with Lipopolysaccharides] results in increased expression of CFAP95-DT mRNA (PMID 35811015)
- S-(1,2-dichlorovinyl)cysteine inhibits the reaction [Lipopolysaccharides results in increased expression of CFAP95-DT mRNA] (PMID 35811015)
- [S-(1,2-dichlorovinyl)cysteine co-treated with Lipopolysaccharides] results in increased expression of CFAP96 mRNA (PMID 35811015)
- [S-(1,2-dichlorovinyl)cysteine affects the susceptibility to Lipopolysaccharides] which results in increased expression of CFB mRNA (PMID 35811015)
- S-(1,2-dichlorovinyl)cysteine inhibits the reaction [Lipopolysaccharides results in increased expression of CFH mRNA] (PMID 35811015)
- [S-(1,2-dichlorovinyl)cysteine affects the susceptibility to Lipopolysaccharides] which results in increased expression of CFHR1 mRNA (PMID 35811015)
- [S-(1,2-dichlorovinyl)cysteine co-treated with Lipopolysaccharides] results in increased expression of CFHR1 mRNA (PMID 35811015)
- [S-(1,2-dichlorovinyl)cysteine affects the susceptibility to Lipopolysaccharides] which results in increased expression of CFLAR mRNA (PMID 35811015)
- [S-(1,2-dichlorovinyl)cysteine affects the susceptibility to Lipopolysaccharides] which results in increased expression of CFLAR-AS1 mRNA (PMID 35811015)
- S-(1,2-dichlorovinyl)cysteine inhibits the reaction [Lipopolysaccharides results in increased expression of CGAS mRNA] (PMID 35811015)
- [S-(1,2-dichlorovinyl)cysteine affects the susceptibility to Lipopolysaccharides] which results in increased expression of CGN mRNA (PMID 35811015)
- S-(1,2-dichlorovinyl)cysteine inhibits the reaction [Lipopolysaccharides results in increased expression of CH25H mRNA] (PMID 35811015)
- [S-(1,2-dichlorovinyl)cysteine affects the susceptibility to Lipopolysaccharides] which results in increased expression of CHAC1 mRNA (PMID 35811015)
- [S-(1,2-dichlorovinyl)cysteine co-treated with Lipopolysaccharides] results in increased expression of CHGA mRNA (PMID 35811015)
- S-(1,2-dichlorovinyl)cysteine inhibits the reaction [Lipopolysaccharides results in increased expression of CHI3L2 mRNA] (PMID 35811015)
- S-(1,2-dichlorovinyl)cysteine inhibits the reaction [Lipopolysaccharides results in increased expression of CHRDL1 mRNA] (PMID 35811015)
- [S-(1,2-dichlorovinyl)cysteine co-treated with Lipopolysaccharides] results in decreased expression of CHRM3 mRNA (PMID 35811015)
- [S-(1,2-dichlorovinyl)cysteine affects the susceptibility to Lipopolysaccharides] which results in increased expression of CHRM4 mRNA (PMID 35811015)
- [S-(1,2-dichlorovinyl)cysteine co-treated with Lipopolysaccharides] results in increased expression of CHST1 mRNA (PMID 35811015)
- [S-(1,2-dichlorovinyl)cysteine affects the susceptibility to Lipopolysaccharides] which results in increased expression of CHST13 mRNA (PMID 35811015)
- [S-(1,2-dichlorovinyl)cysteine co-treated with Lipopolysaccharides] results in decreased expression of CHST13 mRNA (PMID 35811015)
- [S-(1,2-dichlorovinyl)cysteine co-treated with Lipopolysaccharides] results in decreased expression of CHST15 mRNA (PMID 35811015)
- [S-(1,2-dichlorovinyl)cysteine affects the susceptibility to Lipopolysaccharides] which results in increased expression of CHST2 mRNA (PMID 35811015)
- [S-(1,2-dichlorovinyl)cysteine affects the susceptibility to Lipopolysaccharides] which results in increased expression of CHST6 mRNA (PMID 35811015)
- [S-(1,2-dichlorovinyl)cysteine co-treated with Lipopolysaccharides] results in decreased expression of CHST6 mRNA (PMID 35811015)
- [S-(1,2-dichlorovinyl)cysteine affects the susceptibility to Lipopolysaccharides] which results in increased expression of CHST7 mRNA (PMID 35811015)
- [S-(1,2-dichlorovinyl)cysteine co-treated with Lipopolysaccharides] results in decreased expression of CHSY3 mRNA (PMID 35811015)
- [S-(1,2-dichlorovinyl)cysteine co-treated with Lipopolysaccharides] results in increased expression of CHURC1-FNTB mRNA (PMID 35811015)
- [S-(1,2-dichlorovinyl)cysteine affects the susceptibility to Lipopolysaccharides] which results in increased expression of CIBAR1-DT mRNA (PMID 35811015)
- [S-(1,2-dichlorovinyl)cysteine co-treated with Lipopolysaccharides] results in increased expression of CIBAR1-DT mRNA (PMID 35811015)
- [S-(1,2-dichlorovinyl)cysteine co-treated with Lipopolysaccharides] results in decreased expression of CIDEB mRNA (PMID 35811015)
- S-(1,2-dichlorovinyl)cysteine inhibits the reaction [Lipopolysaccharides results in increased expression of CIITA mRNA] (PMID 35811015)
- [S-(1,2-dichlorovinyl)cysteine affects the susceptibility to Lipopolysaccharides] which results in increased expression of CILP mRNA (PMID 35811015)
- [S-(1,2-dichlorovinyl)cysteine co-treated with Lipopolysaccharides] results in increased expression of CILP2 mRNA (PMID 35811015)
- [S-(1,2-dichlorovinyl)cysteine affects the susceptibility to Lipopolysaccharides] which results in increased expression of CIMAP1C mRNA (PMID 35811015)
- [S-(1,2-dichlorovinyl)cysteine affects the susceptibility to Lipopolysaccharides] which results in increased expression of CIROZ mRNA (PMID 35811015)
- S-(1,2-dichlorovinyl)cysteine inhibits the reaction [Lipopolysaccharides results in increased expression of CKB mRNA] (PMID 35811015)
- [S-(1,2-dichlorovinyl)cysteine affects the susceptibility to Lipopolysaccharides] which results in increased expression of CKLF-CMTM1 mRNA (PMID 35811015)
- [S-(1,2-dichlorovinyl)cysteine co-treated with Lipopolysaccharides] results in decreased expression of CKLF-CMTM1 mRNA (PMID 35811015)
- [S-(1,2-dichlorovinyl)cysteine affects the susceptibility to Lipopolysaccharides] which results in increased expression of CKS1BP1 mRNA (PMID 35811015)
- [S-(1,2-dichlorovinyl)cysteine affects the susceptibility to Lipopolysaccharides] which results in increased expression of CLCA2 mRNA (PMID 35811015)
- [S-(1,2-dichlorovinyl)cysteine co-treated with Lipopolysaccharides] results in increased expression of CLCA2 mRNA (PMID 35811015)
- S-(1,2-dichlorovinyl)cysteine inhibits the reaction [Lipopolysaccharides results in increased expression of CLCF1 mRNA] (PMID 35811015)
- [S-(1,2-dichlorovinyl)cysteine affects the susceptibility to Lipopolysaccharides] which results in increased expression of CLCN4 mRNA (PMID 35811015)
- [S-(1,2-dichlorovinyl)cysteine affects the susceptibility to Lipopolysaccharides] which results in increased expression of CLDN1 mRNA (PMID 35811015)
- [S-(1,2-dichlorovinyl)cysteine co-treated with Lipopolysaccharides] results in increased expression of CLDN1 mRNA (PMID 35811015)
- [S-(1,2-dichlorovinyl)cysteine affects the susceptibility to Lipopolysaccharides] which results in increased expression of CLDN10 mRNA (PMID 35811015)
- [S-(1,2-dichlorovinyl)cysteine co-treated with Lipopolysaccharides] results in decreased expression of CLDN10 mRNA (PMID 35811015)
- [S-(1,2-dichlorovinyl)cysteine affects the susceptibility to Lipopolysaccharides] which results in increased expression of CLDN16 mRNA (PMID 35811015)
- [S-(1,2-dichlorovinyl)cysteine co-treated with Lipopolysaccharides] results in increased expression of CLDN16 mRNA (PMID 35811015)
- [S-(1,2-dichlorovinyl)cysteine affects the susceptibility to Lipopolysaccharides] which results in increased expression of CLDN3 mRNA (PMID 35811015)
- [S-(1,2-dichlorovinyl)cysteine co-treated with Lipopolysaccharides] results in decreased expression of CLDN5 mRNA (PMID 35811015)
- [S-(1,2-dichlorovinyl)cysteine co-treated with Lipopolysaccharides] results in increased expression of CLDN6 mRNA (PMID 35811015)
- [S-(1,2-dichlorovinyl)cysteine co-treated with Lipopolysaccharides] results in decreased expression of CLEC10A mRNA (PMID 35811015)
- [S-(1,2-dichlorovinyl)cysteine co-treated with Lipopolysaccharides] results in decreased expression of CLEC12A mRNA (PMID 35811015)
- [S-(1,2-dichlorovinyl)cysteine affects the susceptibility to Lipopolysaccharides] which results in increased expression of CLEC18B mRNA (PMID 35811015)
- [S-(1,2-dichlorovinyl)cysteine co-treated with Lipopolysaccharides] results in increased expression of CLEC19A mRNA (PMID 35811015)
- [S-(1,2-dichlorovinyl)cysteine co-treated with Lipopolysaccharides] results in decreased expression of CLEC2B mRNA (PMID 35811015)
- [S-(1,2-dichlorovinyl)cysteine affects the susceptibility to Lipopolysaccharides] which results in increased expression of CLEC2D mRNA (PMID 35811015)
- [S-(1,2-dichlorovinyl)cysteine co-treated with Lipopolysaccharides] results in increased expression of CLEC2D mRNA (PMID 35811015)
- [S-(1,2-dichlorovinyl)cysteine affects the susceptibility to Lipopolysaccharides] which results in increased expression of CLEC4E mRNA (PMID 35811015)
- [S-(1,2-dichlorovinyl)cysteine affects the susceptibility to Lipopolysaccharides] which results in increased expression of CLIC6 mRNA (PMID 35811015)
- [S-(1,2-dichlorovinyl)cysteine co-treated with Lipopolysaccharides] results in decreased expression of CLMP mRNA (PMID 35811015)
- [S-(1,2-dichlorovinyl)cysteine affects the susceptibility to Lipopolysaccharides] which results in increased expression of CMKLR1 mRNA (PMID 35811015)
- [S-(1,2-dichlorovinyl)cysteine co-treated with Lipopolysaccharides] results in decreased expression of CMKLR1 mRNA (PMID 35811015)
- [S-(1,2-dichlorovinyl)cysteine co-treated with Lipopolysaccharides] results in increased expression of CMPK2 mRNA (PMID 35811015)
- S-(1,2-dichlorovinyl)cysteine inhibits the reaction [Lipopolysaccharides results in increased expression of CMPK2 mRNA] (PMID 35811015)
- [S-(1,2-dichlorovinyl)cysteine affects the susceptibility to Lipopolysaccharides] which results in increased expression of CMTM1 mRNA (PMID 35811015)
- [S-(1,2-dichlorovinyl)cysteine co-treated with Lipopolysaccharides] results in decreased expression of CMTM1 mRNA (PMID 35811015)
- [S-(1,2-dichlorovinyl)cysteine co-treated with Lipopolysaccharides] results in increased expression of CNGA4 mRNA (PMID 35811015)
- [S-(1,2-dichlorovinyl)cysteine co-treated with Lipopolysaccharides] results in decreased expression of CNIH3 mRNA (PMID 35811015)
- [S-(1,2-dichlorovinyl)cysteine co-treated with Lipopolysaccharides] results in decreased expression of CNIH3-AS2 mRNA (PMID 35811015)
- S-(1,2-dichlorovinyl)cysteine inhibits the reaction [Lipopolysaccharides results in increased expression of CNKSR3 mRNA] (PMID 35811015)
- [S-(1,2-dichlorovinyl)cysteine affects the susceptibility to Lipopolysaccharides] which results in increased expression of CNNM1 mRNA (PMID 35811015)
- [S-(1,2-dichlorovinyl)cysteine co-treated with Lipopolysaccharides] results in increased expression of CNNM1 mRNA (PMID 35811015)
- [S-(1,2-dichlorovinyl)cysteine affects the susceptibility to Lipopolysaccharides] which results in increased expression of CNR1 mRNA (PMID 35811015)
- [S-(1,2-dichlorovinyl)cysteine co-treated with Lipopolysaccharides] results in decreased expression of CNTN5 mRNA (PMID 35811015)
- [S-(1,2-dichlorovinyl)cysteine affects the susceptibility to Lipopolysaccharides] which results in increased expression of CNTNAP3B mRNA (PMID 35811015)
- [S-(1,2-dichlorovinyl)cysteine co-treated with Lipopolysaccharides] results in decreased expression of CNTNAP3B mRNA (PMID 35811015)
- [S-(1,2-dichlorovinyl)cysteine co-treated with Lipopolysaccharides] results in increased expression of CNTNAP4 mRNA (PMID 35811015)
- [S-(1,2-dichlorovinyl)cysteine affects the susceptibility to Lipopolysaccharides] which results in increased expression of COL10A1 mRNA (PMID 35811015)
- [S-(1,2-dichlorovinyl)cysteine co-treated with Lipopolysaccharides] results in decreased expression of COL10A1 mRNA (PMID 35811015)
- [S-(1,2-dichlorovinyl)cysteine affects the susceptibility to Lipopolysaccharides] which results in increased expression of COL13A1 mRNA (PMID 35811015)
- [S-(1,2-dichlorovinyl)cysteine co-treated with Lipopolysaccharides] results in decreased expression of COL13A1 mRNA (PMID 35811015)
- [S-(1,2-dichlorovinyl)cysteine affects the susceptibility to Lipopolysaccharides] which results in increased expression of COL15A1 mRNA (PMID 35811015)
- [S-(1,2-dichlorovinyl)cysteine co-treated with Lipopolysaccharides] results in increased expression of COL1A2 mRNA (PMID 35811015)
- S-(1,2-dichlorovinyl)cysteine inhibits the reaction [Lipopolysaccharides results in decreased expression of COL21A1 mRNA] (PMID 35811015)
- [S-(1,2-dichlorovinyl)cysteine affects the susceptibility to Lipopolysaccharides] which results in increased expression of COL25A1 mRNA (PMID 35811015)
- [S-(1,2-dichlorovinyl)cysteine co-treated with Lipopolysaccharides] results in increased expression of COL2A1 mRNA (PMID 35811015)
- [S-(1,2-dichlorovinyl)cysteine affects the susceptibility to Lipopolysaccharides] which results in increased expression of COL4A1 mRNA (PMID 35811015)
- [S-(1,2-dichlorovinyl)cysteine affects the susceptibility to Lipopolysaccharides] which results in increased expression of COL4A2 mRNA (PMID 35811015)
- S-(1,2-dichlorovinyl)cysteine inhibits the reaction [Lipopolysaccharides results in increased expression of COL5A3 mRNA] (PMID 35811015)
- [S-(1,2-dichlorovinyl)cysteine affects the susceptibility to Lipopolysaccharides] which results in increased expression of COL6A5 mRNA (PMID 35811015)
- [S-(1,2-dichlorovinyl)cysteine affects the susceptibility to Lipopolysaccharides] which results in increased expression of COL8A1 mRNA (PMID 35811015)
- [S-(1,2-dichlorovinyl)cysteine co-treated with Lipopolysaccharides] results in increased expression of COL9A1 mRNA (PMID 35811015)
- S-(1,2-dichlorovinyl)cysteine inhibits the reaction [Lipopolysaccharides results in increased expression of COLCA1 mRNA] (PMID 35811015)
- [S-(1,2-dichlorovinyl)cysteine affects the susceptibility to Lipopolysaccharides] which results in increased expression of COMMD3-BMI1 mRNA (PMID 35811015)
- [S-(1,2-dichlorovinyl)cysteine co-treated with Lipopolysaccharides] results in increased expression of COMMD3-BMI1 mRNA (PMID 35811015)
- [S-(1,2-dichlorovinyl)cysteine affects the susceptibility to Lipopolysaccharides] which results in increased expression of CORO2A mRNA (PMID 35811015)
- [S-(1,2-dichlorovinyl)cysteine co-treated with Lipopolysaccharides] results in decreased expression of CORO2A mRNA (PMID 35811015)
- [S-(1,2-dichlorovinyl)cysteine co-treated with Lipopolysaccharides] results in decreased expression of CORO2B mRNA (PMID 35811015)
- [S-(1,2-dichlorovinyl)cysteine affects the susceptibility to Lipopolysaccharides] which results in increased expression of COX6B2 mRNA (PMID 35811015)
- [S-(1,2-dichlorovinyl)cysteine affects the susceptibility to Lipopolysaccharides] which results in increased expression of COXFA4L3 mRNA (PMID 35811015)
- [S-(1,2-dichlorovinyl)cysteine co-treated with Lipopolysaccharides] results in increased expression of COXFA4L3 mRNA (PMID 35811015)
- [S-(1,2-dichlorovinyl)cysteine affects the susceptibility to Lipopolysaccharides] which results in increased expression of CPA4 mRNA (PMID 35811015)
- [S-(1,2-dichlorovinyl)cysteine co-treated with Lipopolysaccharides] results in increased expression of CPB1 mRNA (PMID 35811015)
- [S-(1,2-dichlorovinyl)cysteine affects the susceptibility to Lipopolysaccharides] which results in increased expression of CPB2 mRNA (PMID 35811015)
- [S-(1,2-dichlorovinyl)cysteine co-treated with Lipopolysaccharides] results in decreased expression of CPED1 mRNA (PMID 35811015)
- [S-(1,2-dichlorovinyl)cysteine affects the susceptibility to Lipopolysaccharides] which results in increased expression of CPLX4 mRNA (PMID 35811015)
- [S-(1,2-dichlorovinyl)cysteine co-treated with Lipopolysaccharides] results in increased expression of CPLX4 mRNA (PMID 35811015)
- [S-(1,2-dichlorovinyl)cysteine co-treated with Lipopolysaccharides] results in decreased expression of CPNE2 mRNA (PMID 35811015)
- [S-(1,2-dichlorovinyl)cysteine co-treated with Lipopolysaccharides] results in increased expression of CPNE9 mRNA (PMID 35811015)
- [S-(1,2-dichlorovinyl)cysteine co-treated with Lipopolysaccharides] results in increased expression of CPO mRNA (PMID 35811015)
- [S-(1,2-dichlorovinyl)cysteine co-treated with Lipopolysaccharides] results in decreased expression of CPPED1 mRNA (PMID 35811015)
- S-(1,2-dichlorovinyl)cysteine inhibits the reaction [Lipopolysaccharides results in increased expression of CPXM1 mRNA] (PMID 35811015)
- S-(1,2-dichlorovinyl)cysteine inhibits the reaction [Lipopolysaccharides results in increased expression of CR1L mRNA] (PMID 35811015)
- [S-(1,2-dichlorovinyl)cysteine co-treated with Lipopolysaccharides] results in decreased expression of CRABP2 mRNA (PMID 35811015)
- [S-(1,2-dichlorovinyl)cysteine affects the susceptibility to Lipopolysaccharides] which results in increased expression of CRACD mRNA (PMID 35811015)
- [S-(1,2-dichlorovinyl)cysteine affects the susceptibility to Lipopolysaccharides] which results in increased expression of CRACDL mRNA (PMID 35811015)
- [S-(1,2-dichlorovinyl)cysteine co-treated with Lipopolysaccharides] results in decreased expression of CRACDL mRNA (PMID 35811015)
- S-(1,2-dichlorovinyl)cysteine inhibits the reaction [Lipopolysaccharides results in decreased expression of CRB1 mRNA] (PMID 35811015)
- [S-(1,2-dichlorovinyl)cysteine affects the susceptibility to Lipopolysaccharides] which results in increased expression of CREB5 mRNA (PMID 35811015)
- [S-(1,2-dichlorovinyl)cysteine co-treated with Lipopolysaccharides] results in decreased expression of CREG2 mRNA (PMID 35811015)
- [S-(1,2-dichlorovinyl)cysteine affects the susceptibility to Lipopolysaccharides] which results in increased expression of CRHR2 mRNA (PMID 35811015)
- [S-(1,2-dichlorovinyl)cysteine affects the susceptibility to Lipopolysaccharides] which results in increased expression of CRIM1 mRNA (PMID 35811015)
- [S-(1,2-dichlorovinyl)cysteine co-treated with Lipopolysaccharides] results in increased expression of CRIM1 mRNA (PMID 35811015)
- [S-(1,2-dichlorovinyl)cysteine affects the susceptibility to Lipopolysaccharides] which results in increased expression of CRIM1-DT mRNA (PMID 35811015)
- [S-(1,2-dichlorovinyl)cysteine co-treated with Lipopolysaccharides] results in increased expression of CRIM1-DT mRNA (PMID 35811015)
- [S-(1,2-dichlorovinyl)cysteine affects the susceptibility to Lipopolysaccharides] which results in increased expression of CROT mRNA (PMID 35811015)
- S-(1,2-dichlorovinyl)cysteine inhibits the reaction [Lipopolysaccharides results in decreased expression of CRTC3-AS1 mRNA] (PMID 35811015)
- [S-(1,2-dichlorovinyl)cysteine co-treated with Lipopolysaccharides] results in decreased expression of CRYBG1 mRNA (PMID 35811015)
- [S-(1,2-dichlorovinyl)cysteine affects the susceptibility to Lipopolysaccharides] which results in increased expression of CSAG3 mRNA (PMID 35811015)
- [S-(1,2-dichlorovinyl)cysteine affects the susceptibility to Lipopolysaccharides] which results in increased expression of CSF1 mRNA (PMID 35811015)
- [S-(1,2-dichlorovinyl)cysteine co-treated with Lipopolysaccharides] results in increased expression of CSF2 mRNA (PMID 35811015)
- S-(1,2-dichlorovinyl)cysteine inhibits the reaction [Lipopolysaccharides results in increased expression of CSF2 mRNA] (PMID 35811015)
- [S-(1,2-dichlorovinyl)cysteine co-treated with Lipopolysaccharides] results in increased expression of CSF3 mRNA (PMID 35811015)
- S-(1,2-dichlorovinyl)cysteine inhibits the reaction [Lipopolysaccharides results in increased expression of CSF3 mRNA] (PMID 35811015)
- [S-(1,2-dichlorovinyl)cysteine affects the susceptibility to Lipopolysaccharides] which results in increased expression of CSGALNACT1 mRNA (PMID 35811015)
- [S-(1,2-dichlorovinyl)cysteine co-treated with Lipopolysaccharides] results in increased expression of CSN1S1 mRNA (PMID 35811015)
- [S-(1,2-dichlorovinyl)cysteine affects the susceptibility to Lipopolysaccharides] which results in increased expression of CSPG4 mRNA (PMID 35811015)
- [S-(1,2-dichlorovinyl)cysteine co-treated with Lipopolysaccharides] results in decreased expression of CSPG4 mRNA (PMID 35811015)
- [S-(1,2-dichlorovinyl)cysteine affects the susceptibility to Lipopolysaccharides] which results in increased expression of CSRP2 mRNA (PMID 35811015)
- [S-(1,2-dichlorovinyl)cysteine affects the susceptibility to Lipopolysaccharides] which results in increased expression of CSRP3 mRNA (PMID 35811015)
- [S-(1,2-dichlorovinyl)cysteine co-treated with Lipopolysaccharides] results in increased expression of CSRP3 mRNA (PMID 35811015)
- [S-(1,2-dichlorovinyl)cysteine co-treated with Lipopolysaccharides] results in increased expression of CT75 mRNA (PMID 35811015)
- [S-(1,2-dichlorovinyl)cysteine co-treated with Lipopolysaccharides] results in decreased expression of CTDSPL mRNA (PMID 35811015)
- [S-(1,2-dichlorovinyl)cysteine affects the susceptibility to Lipopolysaccharides] which results in increased expression of CTHRC1 mRNA (PMID 35811015)
- [S-(1,2-dichlorovinyl)cysteine affects the susceptibility to Lipopolysaccharides] which results in increased expression of CTPS1 mRNA (PMID 35811015)
- [S-(1,2-dichlorovinyl)cysteine affects the susceptibility to Lipopolysaccharides] which results in increased expression of CTPS2 mRNA (PMID 35811015)
- [S-(1,2-dichlorovinyl)cysteine affects the susceptibility to Lipopolysaccharides] which results in increased expression of CTSE mRNA (PMID 35811015)
- [S-(1,2-dichlorovinyl)cysteine co-treated with Lipopolysaccharides] results in increased expression of CTSE mRNA (PMID 35811015)
